3-deoxy-D-manno-octulosonate biosynthesis in Desulfosudis oleivorans (strain DSM 6200 / JCM 39069 / Hxd3) (Desulfococcus oleovorans)

Class: Carbohydrate biosynthesis

Sub-pathway: 3-deoxy-D-manno-octulosonate from D-ribulose 5-phosphate
Step 2 of 3: 2-dehydro-3-deoxyphosphooctonate aldolase, gene kdsA (Dole_0511), UniProt A8ZU09, EC 2.5.1.55
  D-arabinose 5-phosphate + phosphoenolpyruvate + H2O = 3-deoxy-alpha-D-manno-2-octulosonate-8-phosphate + phosphate [RHEA:14053]
  Location: Cytoplasm
  Evidence for the pathway: by sequence model
